Relations of Homo sapiens AANAT in Comparative Toxicogenomics Database, through Pathway Commons

AANAT is affected by aflatoxin B1 [PMID 30157460]; aristolochic acid A [PMID 33212167]; benzo[a]pyrene [PMID 27901495]; butanal [PMID 26079696]; propanal [PMID 26079696]; sodium arsenite [PMID 34032870]; uranium atom [PMID 15672453]; valproic acid [PMID 29154799].